Sulfur metabolism in an organism that the file does not name
Subsystem of Published model iRS605_fixed, a genome-scale metabolic model of an organism that the file does not name. It holds 1 reaction.
The model file names no subsystems; reactions are grouped by the subsystem or pathway that their identifiers have in BiGG, VMH, KEGG or MetaCyc, so a group may be only a fragment of its pathway.

- cyanide + Thiosulfate → H+ + Sulfite + Thiocyanate in the cytosol. thiosulfate sulfurtransferase, no gene assigned.